Reaction: a 5-methoxy-2-methyl-3-(all-trans-polyprenyl)benzene-1,4-diol + AH2 + O2 = a 3-demethylubiquinol + A + H2O
Not balanced or not checked.
Compounds:
- a 5-methoxy-2-methyl-3-(all-trans-polyprenyl)benzene-1,4-diol (MNXM1088777; rheaP:10859)
- AH2 (MNXM1105763; chebi:17499), H4*, charge 0, SMILES [H][*]([H])([H])[H]
- O2 (MNXM735438; chebi:15379), O2, charge 0, SMILES O=O
- a 3-demethylubiquinol (MNXM1088778; rheaP:10914)
- A (MNXM35; chebi:13193), H4*, charge 0, SMILES [H][*]([H])([H])[H]
- H2O (WATER; mnx:WATER), H2O, charge 0, SMILES [H]O[H]

The same reaction in each source database:
- Rhea: a 5-methoxy-2-methyl-3-(all-trans-polyprenyl)benzene-1,4-diol + AH2 + O2 = a 3-demethylubiquinol + A + H2O

Names: 3-demethoxyubiquinol 3-hydroxylase
EC numbers: 1.14.99.60 (3-demethoxyubiquinol 3-hydroxylase)
Source identifiers: Rhea 50908
MetaNetX MNXR169580
